MNXR178493: RXN0-6470.c

Reaction: glycine (MNXM29) + PD00339 (MNXM588829) = CPLX0-8060 (MNXM507184)
Not balanced or not checked.

The same reaction in each source database:
- ModelSEED rxn28755 (RXN0-6470.c): Glycine + PD00339 = CPLX0-8060
